Implications of Protein Post-translational Modifications in IBD
Implications of Protein Post-translational Modifications in IBD. Stefan F. Ehrentraut, et al. Inflamm Bowel Dis. ;18(7):1378-1388. PMC3378042, Figure 2

Recognition of pro-inflammatory stimuli, presence of microbial cell wall components, secreted TNFα or various other cytokines, through their respective receptors triggers a pro-inflammatory first response of the IEC. The NFκB pathway is activated through the phosphorylation of IκB by the Iκ-kinases α and β. This phosphorylation allows for its recognition by the neddylated Skp-Cullin-F-Box (SCF) complex, polyubiquitination and subsequent proteasomal degradation. Neddylation of Cullins is achieved through a multienzyme process, conjugating a NEDD8 moiety to the target protein. NEDD8, in order to be conjugated has to be processed from its pro-form to the mature form by the isopeptidase SENP8. The same protein, in addition to the COP9 signalosome removes NEDD8 from Cullins. Neddylated Cullins are integrated into SCF complex and activate it to enable SCF complex mediated ubiquitination. The NFκB heterodimer can then translocate to the nucleus and bind to the promoter regions of various pro- and anti-inflammatory cytokines, including TNFα, IL-1β and interferon-γ. This can further promote inflammation, e.g. by TNFα induced apoptosis through the FADD pathway, and barrier breakdown, but also abrogate the incoming stimulus by induction of NUB1 through the interferon receptor. Anti-inflammatory mechanisms include the induction of deneddylation of Cullin-proteins through adenosine and ROS mediated inhibition of the E2 ligase NEDD8/UBC12.

Automatic matches of the figure's words to Homo sapiens gene names (unchecked): SENP8, CUL1, NUB1, TLR4, FADD, IL6
